Ornithine carbamoyltransferase (gene ARGF, UniProt Q8DCF5, HMDBP12572); also called OTCase

Organism: Vibrio vulnificus CMCP6
EC: 2.1.3.3
Specific function: Reversibly catalyzes the transfer of the carbamoyl group from carbamoyl phosphate (CP) to the N(epsilon) atom of ornithine (ORN) to produce L-citrulline.
Domains: OTCace (PF00185), OTCace_N (PF02729)

Pathways
Arginine biosynthesis (map00220); Biosynthesis of amino acids (map01230); Biosynthesis of secondary metabolites (map01110); L-arginine biosynthesis

Associated metabolites
Carbamoyl

Gene Ontology
Biological process: arginine biosynthetic process
Cellular component: cytoplasm
Molecular function: amino acid binding; ornithine carbamoyltransferase activity